Equation: (+)-pinoresinol + 2 oxidized [azurin] + H2O = (+)-6-hydroxypinoresinol + 2 reduced [azurin] + 2 H(+)
Participants:
- (+)-pinoresinol: CHEBI:40; formula C20H22O6, charge 0; SMILES COc1cc([C@H]2OC[C@H]3[C@@H]2CO[C@@H]3c2ccc(O)c(OC)c2)ccc1O
- H2O [water]: CHEBI:15377; formula H2O, charge 0; SMILES O
- 2 x oxidized [azurin]: GENERIC:11034; reactive part Cu(2+) (CHEBI:29036)
- (+)-6-hydroxypinoresinol: CHEBI:155844; formula C20H22O7, charge 0; SMILES COc1cc([C@H]2OC[C@H]3[C@@H]2CO[C@]3(O)c2ccc(O)c(OC)c2)ccc1O
- 2 x reduced [azurin]: GENERIC:11035; reactive part Cu(+) (CHEBI:49552)
- 2 x H(+) [hydron]: CHEBI:15378; formula H, charge 1; SMILES [H+]
Reaction SMILES (left to right): [H][C@]12CO[C@H](C3=CC(OC)=C(O)C=C3)[C@@]1([H])CO[C@@H]2C1=CC(OC)=C(O)C=C1.[Cu+2].[Cu+2].[H]O[H]>>[H][C@]12CO[C@H](C3=CC(OC)=C(O)C=C3)[C@@]1([H])CO[C@]2(O)C1=CC(OC)=C(O)C=C1.[Cu+].[Cu+].[H+].[H+]
Status: approved, chemically balanced.

Literature: PMID:32198167

Enzyme classification: EC 1.17.9.2, (+)-pinoresinol hydroxylase
Cross-references: KEGG R12653
Rhea entry RHEA:65028.
